2-propylphenol degradation

Source: MetaCyc pathway diagram

Processes:
1. 2-propylphenol + H+ + O2 + NADH => H2O + NAD+ + 3-propylcatechol
   catalysed by: HbpA
2. 3-propylcatechol + O2 => H+ + 2-hydroxy-6-oxo-nona-2,4-dienoate
   catalysed by: HbpC
3. H2O + 2-hydroxy-6-oxo-nona-2,4-dienoate => (2Z)-2-hydroxypenta-2,4-dienoate + butanoate + H+
   catalysed by: HbpD

Identifier: PWY-7010
